Dietary Fats (part 22 of 22)
Rattus norvegicus, Comparative Toxicogenomics Database, MeSH D004041

- oligochitosan analog inhibits the reaction [Dietary Fats results in increased white fat cell proliferation], in Mesentery, Adipose Tissue, White (PMID 39577827)
- oligochitosan analog inhibits the reaction [[Dietary Fats results in increased white fat cell proliferation] which results in decreased expression of PPARGC1A protein], in Epididymis, Adipose Tissue, White (PMID 39577827)
- oligochitosan analog inhibits the reaction [[Dietary Fats results in increased white fat cell proliferation] which results in decreased expression of SIRT1 protein], in Epididymis, Adipose Tissue, White (PMID 39577827)
- [Pioglitazone co-treated with Dietary Fats co-treated with Fructose] results in increased white fat cell proliferation, in Adipose Tissue, White (PMID 30343038)
- Dietary Fats results in increased xenobiotic transport, in Liver (PMID 28300557)
- Dietary Fats results in increased xenobiotic transport, in Testis (PMID 28300557)
- [Dietary Fats results in increased xenobiotic transport] which results in increased abundance of 2,2',4,4'-tetrabromodiphenyl ether, in Liver (PMID 28300557)
- [Dietary Fats results in increased xenobiotic transport] which results in increased abundance of 2,2',4,4'-tetrabromodiphenyl ether, in Testis (PMID 28300557)
